Organism: Homo sapiens

Steps:

(1) Transference
2-Deoxy-D-ribose 1-phosphate + Thymine <=> Orthophosphate + Thymidine
Takes place in: cell
Catalyst: ECGF1 (TYMP)
Follows, from another pathway: NADP+ + 5,6-Dihydro-thymine = NADPH + Thymine ( Pyrimidine Nucleotides and Nucleosides metabolism )

Participating genes (1): TYMP

These steps make up the pathway: Thymidine + Orthophosphate = 2-Deoxy-D-ribose 1-phosphate + Thymine ( Pyrimidine Nucleotides and Nucleosides metabolism )
INOH (Pathway Commons 12) MI0031394